# LRRK1
Type: protein
Organism: Homo sapiens
Identifier: Q38SD2
Protein name: Leucine-rich repeat serine/threonine-protein kinase 1

Curated causal relations that act on it:
1. PLK1 (Serine/threonine-protein kinase PLK1) up-regulates the activity of LRRK1 by phosphorylation at Ser1817 (GDSIADVsIMYSEEL).
  Evidence (PMID 26192437; Homo sapiens, HeLa cell; phosphosite is derived from Fig 2): Here we show that LRRK1 is a PLK1 substrate that is phosphorylated on Ser 1790. PLK1 phosphorylation is required for CDK1-mediated activation of LRRK1 at the centrosomes
2. PRKCA (Protein kinase C alpha type) up-regulates the activity of LRRK1 by phosphorylation at Thr1075 (NQRNRCStFRVKRNQ), Ser1074 (GNQRNRCsTFRVKRN), Ser1064 (NRKVTIYsFTGNQRN).
  Evidence (PMID 36040231; in vitro): PKCα unexpectedly does not activate LRRK1 by phosphorylating the kinase domain, but instead phosphorylates a cluster of conserved residues (Ser1064, Ser1074 and Thr1075) located within a region of the CORB domain of the GTPase domain. we postulate that phosphorylation of Ser1064, Ser1074 and Thr1075 activates LRRK1 by promoting interaction and stabilization of the αC-helix on the kinase domain.
3. EGFR (Epidermal growth factor receptor) down-regulates the activity of LRRK1 by phosphorylation at Tyr971 (TQQTEEQyFQFLAKF).
  Evidence (PMID 22337768; Chlorocebus aethiops, COS-7 cell): In this study, we demonstrate that EGFR regulates the kinase activity of LRRK1 via tyrosine phosphorylation and that this is required for proper endosomal trafficking of EGFR. Phosphorylation of LRRK1 at Tyr-944 results in reduced LRRK1 kinase activity.